A KEGG ortholog group

## Pathways
  Homologous recombination (map03440)

## Functional classification
  KEGG Orthology (KO) > Brite Hierarchies > Protein families: genetic information processing > DNA repair and recombination proteins
  DNA repair and recombination proteins > Prokaryotic type > DSBR (double strand breaks repair) > HR (homologous recombination) > RecBC pathway proteins
  DNA repair and recombination proteins > Prokaryotic type > DSBR (double strand breaks repair) > HR (homologous recombination) > RecFOR pathway proteins
  DNA repair and recombination proteins > Prokaryotic type > TLS (translesion DNA synthesis) factors > Other SOS response factors

The ortholog described above: recombination protein RecA
KEGG ortholog K03553
Symbol: recA

## Genes in model organisms
  Arabidopsis thaliana (thale cress): RECA1, RECA2, AT3G32920
  Escherichia coli K-12 MG1655: recA
  Bacillus subtilis subsp. subtilis 168: recA
  Oryza sativa japonica (Japanese rice): 4325041, 4333537, 4350329
  Mycobacterium tuberculosis H37Rv: recA
  Pseudomonas aeruginosa PAO1: recA
  Synechocystis sp. PCC 6803: recA

## Cross-references
  COG: COG0468

## References
  Lusetti SL and Cox MM. The bacterial RecA protein and the recombinational DNA repair of stalled replication forks. Annu Rev Biochem 71:71-100 (2002) doi:10.1146/annurev.biochem.71.083101.133940
  Hintz NJ et al. The recA gene of Chlamydia trachomatis: cloning, sequence, and characterization in Escherichia coli. FEMS Microbiol Lett 127:175-80 (1995) PMID:7758931
